Reaction: CO2 (MNXM13) + 2-hydroxy-3-oxopropanoate (MNXM475) = H(+) (MNXM1) + dihydroxyfumarate (MNXM739650)
Mass and charge balanced.
Compounds:
- CO2 (MNXM13; chebi:16526), CO2, charge 0, SMILES O=C=O
- 2-hydroxy-3-oxopropanoate (MNXM475; chebi:57978), C3H3O4, charge -1, SMILES O=CC(O)C(=O)[O-]
- H(+) (MNXM1; mnx:PROTON), H, charge 1, SMILES [H+]
- dihydroxyfumarate (MNXM739650; chebi:17795), C4H2O6, charge -2, SMILES O=C([O-])/C(O)=C(\O)C(=O)[O-]

The same reaction in each source database:
- KEGG: Dihydroxyfumarate <=> 2-Hydroxy-3-oxopropanoate + CO2
- MetaCyc: dihydroxyfumarate + H+ => tartronate semialdehyde + CO2
- Rhea: dihydroxyfumarate + H(+) = 2-hydroxy-3-oxopropanoate + CO2
- ModelSEED: H+ + Dihydroxyfumarate = CO2 + Tartronate semialdehyde

Names: dihydroxyfumarate carboxy-lyase; Dihydroxyfumarate carboxy-lyase; R03127; dihydroxyfumarate carboxy-lyase (tartronate-semialdehyde-forming); dihydroxyfumarate decarboxylase
EC numbers: 4.1.1.54 (dihydroxyfumarate decarboxylase)
Source identifiers: KEGG R03127, MetaCyc DIHYDROXYFUMARATE-DECARBOXYLASE-RXN, Rhea 13845, ModelSEED rxn02242
MetaNetX MNXR139172
